Organism: Vibrio vulnificus (strain YJ016)

Member: Glycerol-3-phosphate dehydrogenase [NAD(P)+], gene gpsA (VV3087), UniProt Q7MGY7, EC 1.1.1.94
  dihydroxyacetone phosphate + NADH + H(+) => sn-glycerol 3-phosphate + NAD(+) [RHEA:11092]
  dihydroxyacetone phosphate + NADPH + H(+) => sn-glycerol 3-phosphate + NADP(+) [RHEA:11096]
  Location: Cytoplasm
  Function: Catalyzes the reduction of the glycolytic intermediate dihydroxyacetone phosphate (DHAP) to sn-glycerol 3-phosphate (G3P), the key precursor for phospholipid synthesis.
  Evidence for the pathway: by sequence model

Pathway: glycerophospholipid metabolism (membrane lipid metabolism) in Vibrio vulnificus (strain YJ016).
